Signalling family: QRFP signalling
Organism: Mus musculus
Source: CellChatDB v2

Ligand -> receptor pairs (+ joins subunits):
1. Qrfp -> Qrfpr (secreted signaling; PMID 25386115)

Ligand-side genes: Qrfp (Orexigenic neuropeptide QRFP)
Receptor genes: Qrfpr (Pyroglutamylated RF-amide peptide receptor)